OptFlux repository model AraGEM: Beta oxidation
Organism: Arabidopsis thaliana
7 reactions and 2 genes.

1. 3-hydroxyacyl-CoA dehydrogenase, EC 1.1.1.211
   (S)-3-Hydroxyhexadecanoyl-CoA + NAD+_x <=> 3-Oxopalmitoyl-CoA + NADH_x  (peroxisome)
   Genes: MFP2 or AIM1

2. 3-hydroxyacyl-CoA dehydrogenase, EC 1.1.1.211
   (S)-3-Hydroxytetradecanoyl-CoA + NAD+_x <=> 3-Oxotetradecanoyl-CoA + NADH_x  (peroxisome)
   Genes: MFP2 or AIM1

3. 3-hydroxyacyl-CoA dehydrogenase, EC 1.1.1.211
   (S)-3-Hydroxydodecanoyl-CoA + NAD+_x <=> 3-Oxododecanoyl-CoA + NADH_x  (peroxisome)
   Genes: MFP2 or AIM1

4. 3-hydroxyacyl-CoA dehydrogenase, EC 1.1.1.211
   (S)-Hydroxydecanoyl-CoA + NAD+_x <=> 3-Oxodecanoyl-CoA + NADH_x  (peroxisome)
   Genes: MFP2 or AIM1

5. 3-hydroxyacyl-CoA dehydrogenase, EC 1.1.1.211
   (S)-Hydroxyoctanoyl-CoA + NAD+_x <=> 3-Oxooctanoyl-CoA + NADH_x  (peroxisome)
   Genes: MFP2 or AIM1

6. 3-hydroxyacyl-CoA dehydrogenase, EC 1.1.1.211
   (S)-Hydroxyhexanoyl-CoA + NAD+_x <=> 3-Oxohexanoyl-CoA + NADH_x  (peroxisome)
   Genes: MFP2 or AIM1

7. 3-hydroxyacyl-CoA dehydrogenase, EC 1.1.1.35
   (S)-3-Hydroxybutanoyl-CoA + NAD+_x <=> Acetoacetyl-CoA + NADH_x  (peroxisome)
   Genes: MFP2 or AIM1